Curated chemical-gene interactions, Comparative Toxicogenomics Database (part 4 of 10)
Organism: Rattus norvegicus

- the compound inhibits the reaction [Carbon Tetrachloride results in decreased expression of FAAH mRNA] (PMID 31150632)
- the compound inhibits the reaction [Carbon Tetrachloride results in decreased expression of FABP1 mRNA] (PMID 31150632)
- the compound inhibits the reaction [Carbon Tetrachloride results in decreased expression of FABP12 mRNA] (PMID 31150632)
- the compound inhibits the reaction [Carbon Tetrachloride results in decreased expression of FADS1 mRNA] (PMID 31150632)
- the compound inhibits the reaction [Carbon Tetrachloride results in decreased expression of FADS2 mRNA] (PMID 31150632)
- the compound inhibits the reaction [Carbon Tetrachloride results in decreased expression of FADS6 mRNA] (PMID 31150632)
- the compound inhibits the reaction [Carbon Tetrachloride results in decreased expression of FAH mRNA] (PMID 31150632)
- the compound inhibits the reaction [Carbon Tetrachloride results in decreased expression of FAHD1 mRNA] (PMID 31150632)
- the compound inhibits the reaction [Carbon Tetrachloride results in decreased expression of FAHD2A mRNA] (PMID 31150632)
- the compound inhibits the reaction [Carbon Tetrachloride results in decreased expression of FAM117A mRNA] (PMID 31150632)
- the compound inhibits the reaction [Carbon Tetrachloride results in increased expression of FAM118A mRNA] (PMID 31150632)
- the compound inhibits the reaction [Carbon Tetrachloride results in increased expression of FAM133BL1 mRNA] (PMID 31150632)
- the compound inhibits the reaction [Carbon Tetrachloride results in increased expression of FAM136A mRNA] (PMID 31150632)
- the compound inhibits the reaction [Carbon Tetrachloride results in decreased expression of FAM13A mRNA] (PMID 31150632)
- the compound inhibits the reaction [Carbon Tetrachloride results in decreased expression of FAM149A mRNA] (PMID 31150632)
- the compound inhibits the reaction [Carbon Tetrachloride results in decreased expression of FAM149B1 mRNA] (PMID 31150632)
- the compound inhibits the reaction [Carbon Tetrachloride results in increased expression of FAM184A mRNA] (PMID 31150632)
- the compound inhibits the reaction [Carbon Tetrachloride results in decreased expression of FAM20C mRNA] (PMID 31150632)
- the compound inhibits the reaction [Carbon Tetrachloride results in decreased expression of FAM210B mRNA] (PMID 31150632)
- the compound inhibits the reaction [Carbon Tetrachloride results in decreased expression of FAM78A mRNA] (PMID 31150632)
- the compound inhibits the reaction [Carbon Tetrachloride results in increased expression of FAM83G mRNA] (PMID 31150632)
- the compound inhibits the reaction [Carbon Tetrachloride results in increased expression of FAM83H mRNA] (PMID 31150632)
- the compound inhibits the reaction [Carbon Tetrachloride results in increased expression of FAM98A mRNA] (PMID 31150632)
- the compound inhibits the reaction [Carbon Tetrachloride results in increased expression of FANCC mRNA] (PMID 31150632)
- the compound inhibits the reaction [Carbon Tetrachloride results in decreased expression of FANCG mRNA] (PMID 31150632)
- the compound inhibits the reaction [Carbon Tetrachloride results in increased expression of FBL mRNA] (PMID 31150632)
- the compound inhibits the reaction [Carbon Tetrachloride results in decreased expression of FBP1 mRNA] (PMID 31150632)
- the compound inhibits the reaction [Carbon Tetrachloride results in increased expression of FBXL12 mRNA] (PMID 31150632)
- the compound inhibits the reaction [Carbon Tetrachloride results in decreased expression of FBXL21 mRNA] (PMID 31150632)
- the compound inhibits the reaction [Carbon Tetrachloride results in decreased expression of FBXO3 mRNA] (PMID 31150632)
- the compound inhibits the reaction [Carbon Tetrachloride results in increased expression of FBXO30 mRNA] (PMID 31150632)
- the compound inhibits the reaction [Carbon Tetrachloride results in increased expression of FBXO32 mRNA] (PMID 31150632)
- the compound inhibits the reaction [Carbon Tetrachloride results in decreased expression of FBXO44 mRNA] (PMID 31150632)
- the compound inhibits the reaction [Carbon Tetrachloride results in increased expression of FCHSD1 mRNA] (PMID 31150632)
- the compound inhibits the reaction [Carbon Tetrachloride results in decreased expression of FCHSD2 mRNA] (PMID 31150632)
- the compound inhibits the reaction [Carbon Tetrachloride results in decreased expression of FDXR mRNA] (PMID 31150632)
- the compound inhibits the reaction [Carbon Tetrachloride results in decreased expression of FECH mRNA] (PMID 31150632)
- the compound inhibits the reaction [Carbon Tetrachloride results in increased expression of FEM1C mRNA] (PMID 31150632)
- the compound inhibits the reaction [Carbon Tetrachloride results in increased expression of FEN1 mRNA] (PMID 31150632)
- the compound inhibits the reaction [Carbon Tetrachloride results in decreased expression of FER mRNA] (PMID 31150632)
- the compound inhibits the reaction [Carbon Tetrachloride results in decreased expression of FETUB mRNA] (PMID 31150632)
- the compound inhibits the reaction [Carbon Tetrachloride results in decreased expression of FGD2 mRNA] (PMID 31150632)
- the compound inhibits the reaction [Carbon Tetrachloride results in decreased expression of FGF1 mRNA] (PMID 31150632)
- the compound inhibits the reaction [Carbon Tetrachloride results in increased expression of FGF21 mRNA] (PMID 31150632)
- the compound inhibits the reaction [Carbon Tetrachloride results in increased expression of FGF23 mRNA] (PMID 31150632)
- the compound inhibits the reaction [Carbon Tetrachloride results in decreased expression of FGGY mRNA] (PMID 31150632)
- the compound inhibits the reaction [Carbon Tetrachloride results in decreased expression of FH mRNA] (PMID 31150632)
- the compound inhibits the reaction [Carbon Tetrachloride results in increased expression of FHDC1 mRNA] (PMID 31150632)
- the compound inhibits the reaction [Carbon Tetrachloride results in decreased expression of FIG4 mRNA] (PMID 31150632)
- the compound inhibits the reaction [Carbon Tetrachloride results in decreased expression of FIGN mRNA] (PMID 31150632)
- the compound inhibits the reaction [Carbon Tetrachloride results in increased expression of FIP1L1 mRNA] (PMID 31150632)
- the compound inhibits the reaction [Carbon Tetrachloride results in decreased expression of FITM2 mRNA] (PMID 31150632)
- the compound inhibits the reaction [Carbon Tetrachloride results in increased expression of FJX1 mRNA] (PMID 31150632)
- the compound inhibits the reaction [Carbon Tetrachloride results in increased expression of FLNC mRNA] (PMID 31150632)
- the compound inhibits the reaction [Carbon Tetrachloride results in decreased expression of FMO1 mRNA] (PMID 31150632)
- the compound inhibits the reaction [Carbon Tetrachloride results in increased expression of FMO2 mRNA] (PMID 31150632)
- the compound inhibits the reaction [Carbon Tetrachloride results in decreased expression of FMO4 mRNA] (PMID 31150632)
- the compound inhibits the reaction [Carbon Tetrachloride results in decreased expression of FN3K mRNA] (PMID 31150632)
- the compound inhibits the reaction [Carbon Tetrachloride results in decreased expression of FN3KRP mRNA] (PMID 31150632)
- the compound inhibits the reaction [Carbon Tetrachloride results in increased expression of FNDC3B mRNA] (PMID 31150632)
- the compound inhibits the reaction [Carbon Tetrachloride results in increased expression of FNTA mRNA] (PMID 31150632)
- the compound inhibits the reaction [Carbon Tetrachloride results in increased expression of FOSL1 mRNA] (PMID 31150632)
- the compound inhibits the reaction [Carbon Tetrachloride results in increased expression of FOXJ3 mRNA] (PMID 31150632)
- the compound inhibits the reaction [Carbon Tetrachloride results in decreased expression of FOXN3 mRNA] (PMID 31150632)
- the compound inhibits the reaction [Carbon Tetrachloride results in decreased expression of FOXO4 mRNA] (PMID 31150632)
- the compound inhibits the reaction [Carbon Tetrachloride results in increased expression of FOXP4 mRNA] (PMID 31150632)
- the compound inhibits the reaction [Carbon Tetrachloride results in increased expression of FOXQ1 mRNA] (PMID 31150632)
- the compound inhibits the reaction [Carbon Tetrachloride results in increased expression of FSIP1 mRNA] (PMID 31150632)
- the compound inhibits the reaction [Carbon Tetrachloride results in decreased expression of FTCD mRNA] (PMID 31150632)
- the compound inhibits the reaction [Carbon Tetrachloride results in increased expression of FTSJ3 mRNA] (PMID 31150632)
- the compound inhibits the reaction [Carbon Tetrachloride results in increased expression of FUBP1 mRNA] (PMID 31150632)
- the compound inhibits the reaction [Carbon Tetrachloride results in decreased expression of FUCA1 mRNA] (PMID 31150632)
- the compound inhibits the reaction [Carbon Tetrachloride results in decreased expression of FUCA2 mRNA] (PMID 31150632)
- the compound inhibits the reaction [Carbon Tetrachloride results in decreased expression of FURIN mRNA] (PMID 31150632)
- the compound inhibits the reaction [Carbon Tetrachloride results in increased expression of FUT1 mRNA] (PMID 31150632)
- the compound inhibits the reaction [Carbon Tetrachloride results in increased expression of FV1 mRNA] (PMID 31150632)
- the compound inhibits the reaction [Carbon Tetrachloride results in decreased expression of FXYD1 mRNA] (PMID 31150632)
- the compound inhibits the reaction [Carbon Tetrachloride results in increased expression of FZD3 mRNA] (PMID 31150632)
- the compound inhibits the reaction [Carbon Tetrachloride results in decreased expression of FZD4 mRNA] (PMID 31150632)
- the compound inhibits the reaction [Carbon Tetrachloride results in increased expression of FZD6 mRNA] (PMID 31150632)
- the compound inhibits the reaction [Carbon Tetrachloride results in decreased expression of FZD8 mRNA] (PMID 31150632)
- the compound inhibits the reaction [Carbon Tetrachloride results in increased expression of G6PD mRNA] (PMID 31150632)
- the compound inhibits the reaction [Carbon Tetrachloride results in increased expression of GAB2 mRNA] (PMID 31150632)
- the compound inhibits the reaction [Carbon Tetrachloride results in increased expression of GADD45A mRNA] (PMID 31150632)
- the compound inhibits the reaction [Carbon Tetrachloride results in decreased expression of GALK2 mRNA] (PMID 31150632)
- the compound inhibits the reaction [Carbon Tetrachloride results in decreased expression of GALM mRNA] (PMID 31150632)
- the compound inhibits the reaction [Carbon Tetrachloride results in decreased expression of GALNT11 mRNA] (PMID 31150632)
- the compound inhibits the reaction [Carbon Tetrachloride results in decreased expression of GAMT mRNA] (PMID 31150632)
- the compound inhibits the reaction [Carbon Tetrachloride results in decreased expression of GANC mRNA] (PMID 31150632)
- the compound inhibits the reaction [Carbon Tetrachloride results in increased expression of GAR1 mRNA] (PMID 31150632)
- the compound inhibits the reaction [Carbon Tetrachloride results in increased expression of GARS1 mRNA] (PMID 31150632)
- the compound inhibits the reaction [Carbon Tetrachloride results in decreased expression of GAS2 mRNA] (PMID 31150632)
- the compound inhibits the reaction [Carbon Tetrachloride results in increased expression of GAS5 mRNA] (PMID 31150632)
- the compound inhibits the reaction [Carbon Tetrachloride results in decreased expression of GATB mRNA] (PMID 31150632)
- the compound inhibits the reaction [Carbon Tetrachloride results in decreased expression of GCAT mRNA] (PMID 31150632)
- the compound inhibits the reaction [Carbon Tetrachloride results in decreased expression of GCDH mRNA] (PMID 31150632)
- the compound inhibits the reaction [Carbon Tetrachloride results in decreased expression of GCHFR mRNA] (PMID 31150632)
- the compound inhibits the reaction [Carbon Tetrachloride results in increased expression of GCLC mRNA] (PMID 31150632)
- the compound inhibits the reaction [Carbon Tetrachloride results in increased expression of GCNT3 mRNA] (PMID 31150632)
- the compound inhibits the reaction [Carbon Tetrachloride results in increased expression of GEMIN5 mRNA] (PMID 31150632)
- the compound inhibits the reaction [Carbon Tetrachloride results in decreased expression of GFM2 mRNA] (PMID 31150632)
- the compound inhibits the reaction [Carbon Tetrachloride results in increased expression of GGCT mRNA] (PMID 31150632)
- the compound inhibits the reaction [Carbon Tetrachloride results in decreased expression of GIMAP7 mRNA] (PMID 31150632)
- the compound inhibits the reaction [Carbon Tetrachloride results in decreased expression of GJB1 mRNA] (PMID 31150632)
- the compound inhibits the reaction [Carbon Tetrachloride results in decreased expression of GJC3 mRNA] (PMID 31150632)
- the compound inhibits the reaction [Carbon Tetrachloride results in decreased expression of GLB1 mRNA] (PMID 31150632)
- the compound inhibits the reaction [Carbon Tetrachloride results in decreased expression of GLS2 mRNA] (PMID 31150632)
- the compound inhibits the reaction [Carbon Tetrachloride results in decreased expression of GLT1D1 mRNA] (PMID 31150632)
- the compound inhibits the reaction [Carbon Tetrachloride results in decreased expression of GLTPD2 mRNA] (PMID 31150632)
- the compound inhibits the reaction [Carbon Tetrachloride results in decreased expression of GLUL mRNA] (PMID 31150632)
- the compound inhibits the reaction [Carbon Tetrachloride results in decreased expression of GLYAT mRNA] (PMID 31150632)
- the compound inhibits the reaction [Carbon Tetrachloride results in decreased expression of GLYATL1 mRNA] (PMID 31150632)
- the compound inhibits the reaction [Carbon Tetrachloride results in decreased expression of GLYATL2 mRNA] (PMID 31150632)
- the compound inhibits the reaction [Carbon Tetrachloride results in decreased expression of GLYCTK mRNA] (PMID 31150632)
- the compound inhibits the reaction [Carbon Tetrachloride results in increased expression of GMEB1 mRNA] (PMID 31150632)
- the compound inhibits the reaction [Carbon Tetrachloride results in increased expression of GMPPB mRNA] (PMID 31150632)
- the compound inhibits the reaction [Carbon Tetrachloride results in increased expression of GMPS mRNA] (PMID 31150632)
- the compound inhibits the reaction [Carbon Tetrachloride results in increased expression of GNA13 mRNA] (PMID 31150632)
- the compound inhibits the reaction [Carbon Tetrachloride results in increased expression of GNAI1 mRNA] (PMID 31150632)
- the compound inhibits the reaction [Carbon Tetrachloride results in increased expression of GOLGA3 mRNA] (PMID 31150632)
- the compound inhibits the reaction [Carbon Tetrachloride results in increased expression of GOLGA7 mRNA] (PMID 31150632)
- the compound inhibits the reaction [Carbon Tetrachloride results in decreased expression of GOLM1 mRNA] (PMID 31150632)
- the compound inhibits the reaction [Carbon Tetrachloride results in decreased expression of GOLT1A mRNA] (PMID 31150632)
- the compound inhibits the reaction [Carbon Tetrachloride results in increased expression of GOLT1B mRNA] (PMID 31150632)
- the compound inhibits the reaction [Carbon Tetrachloride results in increased expression of GORAB mRNA] (PMID 31150632)
- the compound inhibits the reaction [Carbon Tetrachloride results in decreased expression of GPAM mRNA] (PMID 31150632)
- the compound inhibits the reaction [Carbon Tetrachloride results in increased expression of GPR108 mRNA] (PMID 31150632)
- the compound inhibits the reaction [Carbon Tetrachloride results in decreased expression of GPR137 mRNA] (PMID 31150632)
- the compound inhibits the reaction [Carbon Tetrachloride results in decreased expression of GPR146 mRNA] (PMID 31150632)
- the compound inhibits the reaction [Carbon Tetrachloride results in decreased expression of GPR155 mRNA] (PMID 31150632)
- the compound inhibits the reaction [Carbon Tetrachloride results in increased expression of GPR39 mRNA] (PMID 31150632)
- the compound inhibits the reaction [Carbon Tetrachloride results in increased expression of GPRC5A mRNA] (PMID 31150632)
- the compound inhibits the reaction [Carbon Tetrachloride results in decreased expression of GPRC5C mRNA] (PMID 31150632)
- the compound inhibits the reaction [Carbon Tetrachloride results in increased expression of GPSM1 mRNA] (PMID 31150632)
- the compound inhibits the reaction [Carbon Tetrachloride results in increased activity of GPT protein] (PMID 31150632)
- the compound inhibits the reaction [Carbon Tetrachloride results in decreased expression of GPT2 mRNA] (PMID 31150632)
- the compound inhibits the reaction [Carbon Tetrachloride results in decreased expression of GPX1 mRNA] (PMID 31150632)
- the compound inhibits the reaction [Carbon Tetrachloride results in increased expression of GPX2 mRNA] (PMID 31150632)
- the compound inhibits the reaction [Carbon Tetrachloride results in increased expression of GRB10 mRNA] (PMID 31150632)
- the compound inhibits the reaction [Carbon Tetrachloride results in increased expression of GRHL1 mRNA] (PMID 31150632)
- the compound inhibits the reaction [Carbon Tetrachloride results in decreased expression of GRHPR mRNA] (PMID 31150632)
- the compound inhibits the reaction [Carbon Tetrachloride results in decreased expression of GRLF1-PS1 mRNA] (PMID 31150632)
- the compound inhibits the reaction [Carbon Tetrachloride results in increased expression of GRWD1 mRNA] (PMID 31150632)
- the compound inhibits the reaction [Carbon Tetrachloride results in decreased expression of GSAP mRNA] (PMID 31150632)
- the compound inhibits the reaction [Carbon Tetrachloride results in increased expression of GSE1 mRNA] (PMID 31150632)
- Buthionine Sulfoximine inhibits the reaction [the compound results in increased activity of GSR protein] (PMID 17119269)
- the compound inhibits the reaction [Carbon Tetrachloride results in decreased expression of GSTA4 mRNA] (PMID 31150632)
- the compound inhibits the reaction [Carbon Tetrachloride results in decreased expression of GSTA5 mRNA] (PMID 31150632)
- the compound inhibits the reaction [Carbon Tetrachloride results in increased expression of GSTM1 mRNA] (PMID 31150632)
- the compound inhibits the reaction [Carbon Tetrachloride results in decreased expression of GSTM7 mRNA] (PMID 31150632)
- the compound inhibits the reaction [Carbon Tetrachloride results in decreased expression of GSTP3 mRNA] (PMID 31150632)
- the compound inhibits the reaction [Carbon Tetrachloride results in decreased expression of GSTT1 mRNA] (PMID 31150632)
- the compound inhibits the reaction [Carbon Tetrachloride results in decreased expression of GSTT2 mRNA] (PMID 31150632)
- the compound inhibits the reaction [Carbon Tetrachloride results in decreased expression of GSTZ1 mRNA] (PMID 31150632)
- the compound inhibits the reaction [Carbon Tetrachloride results in increased expression of GTF2F2 mRNA] (PMID 31150632)
- the compound inhibits the reaction [Carbon Tetrachloride results in increased expression of GTF2H1 mRNA] (PMID 31150632)
- the compound inhibits the reaction [Carbon Tetrachloride results in increased expression of GTF2IRD1 mRNA] (PMID 31150632)
- the compound inhibits the reaction [Carbon Tetrachloride results in increased expression of GTPBP2 mRNA] (PMID 31150632)
- the compound inhibits the reaction [Carbon Tetrachloride results in increased expression of GTPBP4 mRNA] (PMID 31150632)
- the compound inhibits the reaction [Carbon Tetrachloride results in decreased expression of GUCD1 mRNA] (PMID 31150632)
- the compound inhibits the reaction [Carbon Tetrachloride results in decreased expression of GUCY1B2 mRNA] (PMID 31150632)
- the compound inhibits the reaction [Carbon Tetrachloride results in increased expression of GUCY2C mRNA] (PMID 31150632)
- the compound inhibits the reaction [Carbon Tetrachloride results in decreased expression of GULO mRNA] (PMID 31150632)
- the compound inhibits the reaction [Carbon Tetrachloride results in decreased expression of GUSB mRNA] (PMID 31150632)
- the compound inhibits the reaction [Carbon Tetrachloride results in decreased expression of H2AZ2L3 mRNA] (PMID 31150632)
- the compound inhibits the reaction [Carbon Tetrachloride results in decreased expression of H3F3C mRNA] (PMID 31150632)
- the compound inhibits the reaction [Carbon Tetrachloride results in decreased expression of HABP2 mRNA] (PMID 31150632)
- the compound inhibits the reaction [Carbon Tetrachloride results in decreased expression of HADH mRNA] (PMID 31150632)
- the compound inhibits the reaction [Carbon Tetrachloride results in decreased expression of HADHA mRNA] (PMID 31150632)
- the compound inhibits the reaction [Carbon Tetrachloride results in decreased expression of HAL mRNA] (PMID 31150632)
- the compound inhibits the reaction [Carbon Tetrachloride results in decreased expression of HAO1 mRNA] (PMID 31150632)
- the compound inhibits the reaction [Carbon Tetrachloride results in increased expression of HARS1 mRNA] (PMID 31150632)
- the compound inhibits the reaction [Carbon Tetrachloride results in increased expression of HARS2 mRNA] (PMID 31150632)
- the compound inhibits the reaction [Carbon Tetrachloride results in increased expression of HAUS8 mRNA] (PMID 31150632)
- the compound inhibits the reaction [Carbon Tetrachloride results in increased expression of HBEGF mRNA] (PMID 31150632)
- the compound inhibits the reaction [Carbon Tetrachloride results in increased expression of HCAR2 mRNA] (PMID 31150632)
- the compound inhibits the reaction [Carbon Tetrachloride results in increased expression of HCCS mRNA] (PMID 31150632)
- the compound inhibits the reaction [Carbon Tetrachloride results in decreased expression of HDAC11 mRNA] (PMID 31150632)
- the compound inhibits the reaction [Carbon Tetrachloride results in decreased expression of HDAC5 mRNA] (PMID 31150632)
- the compound inhibits the reaction [Carbon Tetrachloride results in decreased expression of HDDC3 mRNA] (PMID 31150632)
- the compound inhibits the reaction [Carbon Tetrachloride results in increased expression of HDGFL3 mRNA] (PMID 31150632)
- the compound inhibits the reaction [Carbon Tetrachloride results in decreased expression of HDHD3 mRNA] (PMID 31150632)
- the compound inhibits the reaction [Carbon Tetrachloride results in increased expression of HEATR1 mRNA] (PMID 31150632)
- the compound inhibits the reaction [Carbon Tetrachloride results in decreased expression of HEBP1 mRNA] (PMID 31150632)
- the compound inhibits the reaction [Carbon Tetrachloride results in increased expression of HERPUD1 mRNA] (PMID 31150632)
- the compound inhibits the reaction [Carbon Tetrachloride results in decreased expression of HES6 mRNA] (PMID 31150632)
- the compound inhibits the reaction [Carbon Tetrachloride results in decreased expression of HEXA mRNA] (PMID 31150632)
- the compound inhibits the reaction [Carbon Tetrachloride results in decreased expression of HEXB mRNA] (PMID 31150632)
- the compound inhibits the reaction [Carbon Tetrachloride results in decreased expression of HEXIM1 mRNA] (PMID 31150632)
- the compound inhibits the reaction [Carbon Tetrachloride results in decreased expression of HGD mRNA] (PMID 31150632)
- the compound inhibits the reaction [Carbon Tetrachloride results in increased expression of HGS mRNA] (PMID 31150632)
- the compound inhibits the reaction [Carbon Tetrachloride results in decreased expression of HGSNAT mRNA] (PMID 31150632)
- the compound inhibits the reaction [Carbon Tetrachloride results in decreased expression of HIBADH mRNA] (PMID 31150632)
- the compound inhibits the reaction [Carbon Tetrachloride results in increased expression of HID1 mRNA] (PMID 31150632)
- the compound inhibits the reaction [Carbon Tetrachloride results in increased expression of HINFP mRNA] (PMID 31150632)
- the compound inhibits the reaction [Carbon Tetrachloride results in decreased expression of HINT3 mRNA] (PMID 31150632)
- the compound inhibits the reaction [Carbon Tetrachloride results in increased expression of HIP1R mRNA] (PMID 31150632)
- the compound inhibits the reaction [Carbon Tetrachloride results in decreased expression of HLF mRNA] (PMID 31150632)
- the compound inhibits the reaction [Carbon Tetrachloride results in decreased expression of HMCN1 mRNA] (PMID 31150632)
- the compound inhibits the reaction [Carbon Tetrachloride results in increased expression of HMGA1 mRNA] (PMID 31150632)
- the compound inhibits the reaction [Carbon Tetrachloride results in decreased expression of HMGCS1 mRNA] (PMID 31150632)
- the compound inhibits the reaction [Carbon Tetrachloride results in decreased expression of HMGCS2 mRNA] (PMID 31150632)
- the compound inhibits the reaction [Carbon Tetrachloride results in increased expression of HNRNPDL mRNA] (PMID 31150632)
- the compound inhibits the reaction [Carbon Tetrachloride results in decreased expression of HNRNPM mRNA] (PMID 31150632)
- the compound inhibits the reaction [Carbon Tetrachloride results in decreased expression of HOGA1 mRNA] (PMID 31150632)
- the compound inhibits the reaction [Carbon Tetrachloride results in decreased expression of HOMER1 mRNA] (PMID 31150632)
- the compound inhibits the reaction [Carbon Tetrachloride results in decreased expression of HPGDS mRNA] (PMID 31150632)
- the compound inhibits the reaction [Carbon Tetrachloride results in decreased expression of HPN mRNA] (PMID 31150632)
- the compound inhibits the reaction [Carbon Tetrachloride results in decreased expression of HPS4 mRNA] (PMID 31150632)
- the compound inhibits the reaction [Carbon Tetrachloride results in decreased expression of HRG mRNA] (PMID 31150632)
- the compound inhibits the reaction [Carbon Tetrachloride results in decreased expression of HSD17B11 mRNA] (PMID 31150632)
- the compound inhibits the reaction [Carbon Tetrachloride results in decreased expression of HSD17B13 mRNA] (PMID 31150632)
- the compound inhibits the reaction [Carbon Tetrachloride results in decreased expression of HSD17B2 mRNA] (PMID 31150632)
- the compound inhibits the reaction [Carbon Tetrachloride results in decreased expression of HSD17B4 mRNA] (PMID 31150632)
- the compound inhibits the reaction [Carbon Tetrachloride results in decreased expression of HSDL2 mRNA] (PMID 31150632)
- the compound inhibits the reaction [Carbon Tetrachloride results in increased expression of HSF1 mRNA] (PMID 31150632)
- the compound inhibits the reaction [Carbon Tetrachloride results in increased expression of HSPA1B mRNA] (PMID 31150632)
- the compound inhibits the reaction [Carbon Tetrachloride results in increased expression of HSPA1L mRNA] (PMID 31150632)
- the compound inhibits the reaction [Carbon Tetrachloride results in increased expression of HSPA4 mRNA] (PMID 31150632)
- the compound inhibits the reaction [Carbon Tetrachloride results in increased expression of HSPA5 mRNA] (PMID 31150632)
- the compound inhibits the reaction [Carbon Tetrachloride results in increased expression of HSPA8 mRNA] (PMID 31150632)
- the compound inhibits the reaction [Carbon Tetrachloride results in increased expression of HSPA9 mRNA] (PMID 31150632)
- the compound inhibits the reaction [Carbon Tetrachloride results in increased expression of HSPB1 mRNA] (PMID 31150632)
- the compound inhibits the reaction [Carbon Tetrachloride results in increased expression of HSPBAP1 mRNA] (PMID 31150632)
- the compound inhibits the reaction [Carbon Tetrachloride results in increased expression of HSPH1 mRNA] (PMID 31150632)
- the compound inhibits the reaction [Carbon Tetrachloride results in increased expression of HTATIP2 mRNA] (PMID 31150632)
- the compound inhibits the reaction [Carbon Tetrachloride results in decreased expression of HYI mRNA] (PMID 31150632)
- the compound inhibits the reaction [Carbon Tetrachloride results in decreased expression of HYKK mRNA] (PMID 31150632)

Compound: schizandrin B (MeSH C015499)
